A model of the EZH2 functional switch from a polycomb repressor to a transcriptional activator in castration-resistant prostate cancer
EZH2: biology, disease, and structure-based drug discovery. Jin-zhi Tan, et al. Acta Pharmacol Sin. 2014 Feb;35(2):161-174. PMC3914023, F3

A model of the EZH2 functional switch from a polycomb repressor to a transcriptional activator in castration-resistant prostate cancer. PI3K/AKT pathway activation can lead to phosphorylation of EZH2 at Ser21. This phosphorylation event shifts EZH2 from a transcriptional repressor associated with PRC2 to a transcriptional co-activator cooperating with AR, using an intact SET methyltransferase domain.

Candidate Homo sapiens genes, from OCR of the figure and alias matching: SUZ12, EZH2, EED, SET, AR, REST
Candidate Mus musculus genes, from OCR of the figure and alias matching: Suz12, Ezh2, Eed, Set, Ar, Rest
